MNXR168930: reaction in the MetaNetX namespace

Reaction: (25S)-3alpha,7alpha,12alpha-trihydroxy-5beta-cholestan-26-oyl-CoA (MNXM1103883) + O2 (MNXM735438) = (24E)-3alpha,7alpha,12alpha-trihydroxy-5beta-cholest-24-en-26-oyl-CoA (MNXM2747) + H2O2 (MNXM732620)
Mass and charge balanced.
Compounds:
- (25S)-3alpha,7alpha,12alpha-trihydroxy-5beta-cholestan-26-oyl-CoA (MNXM1103883; chebi:77251), C48H76N7O20P3S, charge -4, SMILES C[C@H](CCC[C@H](C)C(=O)SCCNC(=O)CCNC(=O)[C@H](O)C(C)(C)COP(=O)([O-])OP(=O)([O-])OC[C@H]1O[C@@H](N2C=NC3=C2N=CN=C3N)[C@H](O)[C@@H]1OP(=O)([O-])[O-])[C@H]1CC[C@H]2[C@@H]3[C@H](O)C[C@@H]4C[C@H](O)CC[C@]4(C)[C@H]3C[C@H](O)[C@]12C
- O2 (MNXM735438; chebi:15379), O2, charge 0, SMILES O=O
- (24E)-3alpha,7alpha,12alpha-trihydroxy-5beta-cholest-24-en-26-oyl-CoA (MNXM2747; chebi:59879), C48H74N7O20P3S, charge -4, SMILES C/C(=C\CC[C@@H](C)[C@H]1CC[C@H]2[C@@H]3[C@H](O)C[C@@H]4C[C@H](O)CC[C@]4(C)[C@H]3C[C@H](O)[C@]12C)C(=O)SCCNC(=O)CCNC(=O)[C@H](O)C(C)(C)COP(=O)([O-])OP(=O)([O-])OC[C@H]1O[C@@H](N2C=NC3=C2N=CN=C3N)[C@H](O)[C@@H]1OP(=O)([O-])[O-]
- H2O2 (MNXM732620; chebi:16240), H2O2, charge 0, SMILES [H]OO[H]

The same reaction in each source database:
- Rhea 46728: (25S)-3alpha,7alpha,12alpha-trihydroxy-5beta-cholestan-26-oyl-CoA + O2 = (24E)-3alpha,7alpha,12alpha-trihydroxy-5beta-cholest-24-en-26-oyl-CoA + H2O2
